inositol-phosphate phosphatase
Rhea reaction RHEA:27670

Enzyme classification: EC 3.1.3.25, inositol-phosphate phosphatase
Equation: 1D-myo-inositol 1-phosphate + H2O = myo-inositol + phosphate
Left side:
- 1D-myo-inositol 1-phosphate [1D-myo-inositol 1-phosphate(2−)]: CHEBI:58433; formula C6H11O9P, charge -2; SMILES O=P([O-])([O-])O[C@@H]1[C@H](O)[C@H](O)[C@@H](O)[C@H](O)[C@H]1O
- H2O [water]: CHEBI:15377; formula H2O, charge 0; SMILES O
Right side:
- myo-inositol: CHEBI:17268; formula C6H12O6, charge 0; SMILES O[C@H]1[C@H](O)[C@@H](O)[C@H](O)[C@@H](O)[C@H]1O
- phosphate [hydrogenphosphate]: CHEBI:43474; formula HO4P, charge -2; SMILES O=P([O-])([O-])O
Reaction SMILES (left to right): O=P([O-])([O-])O[C@@H]1[C@H](O)[C@H](O)[C@@H](O)[C@H](O)[C@H]1O.[H]O[H]>>O[C@H]1[C@H](O)[C@@H](O)[C@H](O)[C@@H](O)[C@H]1O.O=P([O-])([O-])O
Status: approved, chemically balanced.
Gene Ontology function: GO:0008934 inositol monophosphate 1-phosphatase activity
Cross-references: Reactome R-HSA-1855154.4; EcoCyc RXN0-5408; MetaCyc RXN0-5408; KEGG R01185
Specific form of: a myo-inositol phosphate + H2O = myo-inositol + phosphate (RHEA:24056)

Enzymes curated in Swiss-Prot (10 proteins, 8 organisms):
- Escherichia coli (strain K12): suhB, Nus factor SuhB (P0ADG4; experimental; PMID:10747806, PMID:17652087)
- Homo sapiens (Human): IMPA2, Inositol monophosphatase 2 (O14732; physiological direction left-to-right; experimental; PMID:17068342); IMPA1, Inositol monophosphatase 1 (P29218; physiological direction left-to-right; experimental; PMID:17068342, PMID:8718889, PMID:9462881)
- Rattus norvegicus (Rat): Impa1, Inositol monophosphatase 1 (P97697; physiological direction left-to-right; experimental; PMID:9462881)
- Bos taurus (Bovine): IMPA1, Inositol monophosphatase 1 (P20456; physiological direction left-to-right; by similarity)
- Mus musculus (Mouse): Impa1, Inositol monophosphatase 1 (O55023; physiological direction left-to-right; by similarity); Impa2, Inositol monophosphatase 2 (Q91UZ5; physiological direction left-to-right; by similarity)
- Pongo abelii (Sumatran orangutan) (Pongo pygmaeus abelii): IMPA1, Inositol monophosphatase 1 (Q5R4X0; physiological direction left-to-right; by similarity)
- Sus scrofa (Pig): IMPA1, Inositol monophosphatase 1 (O77591; physiological direction left-to-right; by similarity)
- Xenopus laevis (African clawed frog): impa1, Inositol monophosphatase 1 (P29219; physiological direction left-to-right; by similarity)

Literature: PMID:2833231, PMID:9322233, PMID:4290245
